Reactions with no subsystem in an organism that the file does not name (part 1 of 3)
Subsystem of OptFlux repository model iRP911, a genome-scale metabolic model of an organism that the file does not name. It holds 901 reactions.

1. R-0028 (0028)
   (R)-3-hydroxybutanoate + NAD+ <=> acetoacetate + H+ + NADH  (cytosol)

2. R-0029 (0029)
   acetoacetate + succinyl-CoA <=> acetoacetyl-CoA + succinate  (cytosol)

3. R-0024 (0024)
   2 acetyl-CoA <=> CoA + acetoacetyl-CoA  (cytosol)

4. R-0025 (0025)
   acetoacetyl-CoA + H+ + NADPH => (R)-3-hydroxybutanoyl-CoA + NADP+  (cytosol)

5. R-0097 (0097)
   (R)-3-hydroxybutanoyl-CoA <=> H2O + crotonyl-CoA  (cytosol)

6. R-0031 (0031)
   (S)-3-hydroxybutanoyl-CoA <=> H2O + crotonyl-CoA  (cytosol)

7. R-0032 (0032)
   CO2 + crotonyl-CoA + H+ + NADPH <=> (2S)-ethylmalonyl-CoA + NADP+  (cytosol)

8. R-0098 (0098)
   (2S)-ethylmalonyl-CoA <=> (2R)-ethylmalonyl-CoA  (cytosol)

9. R-0035 (0035)
   (2R)-ethylmalonyl-CoA <=> (2S)-methylsuccinyl-CoA  (cytosol)

10. R-0037 (0037)
   oxidized-ETF + (2S)-methylsuccinyl-CoA => mesaconyl-CoA + reduced-ETF  (cytosol)

11. R-0036 (0036)
   H2O + mesaconyl-CoA <=> erythro-b-methylmalyl-CoA  (cytosol)

12. R-0038 (0038)
   erythro-b-methylmalyl-CoA <=> glyoxylate + propionyl-CoA  (cytosol)

13. R-0016 (0016)
   glyoxylate + L-serine => glycine + hydroxypyruvate  (cytosol)

14. R-0015 (0015)
   H2O + 5,10-methylenetetrahydrofolate + glycine <=> tetrahydrofolate + L-serine  (cytosol)

15. R-0182 (0182)
   indole-3-glycerol-phosphate + L-serine => H2O + D-glyceraldehyde-3-phosphate + L-tryptophan  (cytosol)

16. R-0060 (0060)
   phosphate + D-glyceraldehyde-3-phosphate + NAD+ <=> 3-phospho-D-glyceroylphosphate + H+ + NADH  (cytosol)

17. R-0059 (0059)
   3-phospho-D-glycerate + ATP <=> 3-phospho-D-glyceroylphosphate + ADP  (cytosol)

18. R-0082 (0082)
   3-phospho-D-glyceroylphosphate <=> 2,3-bisphospho-D-glycerate  (cytosol)

19. R-0061 (0061)
   D-glyceraldehyde-3-phosphate <=> glycerone-phosphate  (cytosol)

20. R-0062 (0062)
   D-glyceraldehyde-3-phosphate + glycerone-phosphate <=> D-fructose-1,6-bisphosphate  (cytosol)

21. R-0063 (0063)
   H2O + D-fructose-1,6-bisphosphate => phosphate + D-fructose-6-phosphate  (cytosol)

22. R-0064 (0064)
   D-fructose-6-phosphate <=> D-glucose-6-phosphate  (cytosol)

23. R-0066 (0066)
   D-glucose-6-phosphate + NADP+ <=> D-glucono-1,5-lactone-6-phosphate + H+ + NADPH  (cytosol)

24. R-0067 (0067)
   H2O + D-glucono-1,5-lactone-6-phosphate => 6-phospho-D-gluconate  (cytosol)

25. R-0068 (0068)
   6-phospho-D-gluconate + NADP+ => CO2 + D-ribulose-5-phosphate + H+ + NADPH  (cytosol)

26. R-0069 (0069)
   D-ribulose-5-phosphate <=> D-xylulose-5-phosphate  (cytosol)

27. R-0071 (0071)
   phosphate + D-xylulose-5-phosphate <=> H2O + acetylphosphate + D-glyceraldehyde-3-phosphate  (cytosol)

28. R-0073 (0073)
   D-glyceraldehyde-3-phosphate + sedoheptulose-7-phosphate <=> D-erythrose-4-phosphate + D-fructose-6-phosphate  (cytosol)

29. R-0072 (0072)
   phosphate + D-fructose-6-phosphate <=> H2O + acetylphosphate + D-erythrose-4-phosphate  (cytosol)

30. R-0177 (0177)
   H2O + D-erythrose-4-phosphate + phosphoenolpyruvate <=> phosphate + 3-deoxy-D-arabino-heptulosonate-7-phosphate  (cytosol)

31. R-0195 (0195)
   3-deoxy-D-arabino-heptulosonate-7-phosphate <=> phosphate + 3-dehydroquinate  (cytosol)

32. R-0190 (0190)
   3-dehydroquinate <=> H2O + 3-dehydroshikimate  (cytosol)

33. R-0168 (0168)
   NADP+ + shikimate <=> 3-dehydroshikimate + H+ + NADPH  (cytosol)

34. R-0999 (0999)
   H2O + D-erythrose-4-phosphate + NAD+ <=> erythronate-4-phosphate + H+ + NADH  (cytosol)

35. R-0998 (0998)
   erythronate-4-phosphate + NAD+ <=> 2-oxo-3-hydroxy-4-phosphobutanoate + H+ + NADH  (cytosol)

36. R-0266 (0266)
   2-oxo-3-hydroxy-4-phosphobutanoate + L-glutamate <=> 2-oxoglutarate + 4-(phosphonooxy)-threonine  (cytosol)

37. R-0050 (0050)
   CoA + 2-oxoglutarate + NAD+ => CO2 + H+ + NADH + succinyl-CoA  (cytosol)

38. R-0046 (0046)
   (R)-methylmalonyl-CoA <=> succinyl-CoA  (cytosol)

39. R-0051 (0051)
   H2O + succinyl-CoA => CoA + succinate  (cytosol)

40. R-0052 (0052)
   UQ + succinate <=> fumarate + UQH2  (cytosol)

41. R-0620 (0620)
   UQ + reduced-ETF <=> oxidized-ETF + UQH2  (cytosol)

42. R-0053 (0053)
   H2O + fumarate <=> (S)-malate  (cytosol)

43. R-0021 (0021)
   (S)-malate + NAD+ <=> H+ + NADH + oxaloacetate  (cytosol)

44. R-0047 (0047)
   H2O + acetyl-CoA + oxaloacetate <=> CoA + citrate  (cytosol)

45. R-0048 (0048)
   citrate <=> threo-D-isocitrate  (cytosol)

46. R-0049 (0049)
   NADP+ + threo-D-isocitrate => 2-oxoglutarate + CO2 + H+ + NADPH  (cytosol)

47. R-0113 (0113)
   4-methyl-2-oxopentanoate + L-glutamate <=> 2-oxoglutarate + L-leucine  (cytosol)

48. R-0114 (0114)
   3-methyl-2-oxobutanoate + L-glutamate <=> 2-oxoglutarate + L-valine  (cytosol)

49. R-0115 (0115)
   2-keto-3-methyl-valerate + L-glutamate <=> 2-oxoglutarate + L-isoleucine  (cytosol)

50. R-0193 (0193)
   imidazol-acetol-phosphate + L-glutamate <=> 2-oxoglutarate + L-histidinol-phosphate  (cytosol)

51. R-0217 (0217)
   2-oxoglutarate + N-acetyl-L-ornithine <=> L-glutamate + N-acetyl-L-glutamate-5-semialdehyde  (cytosol)

52. R-0181 (0181)
   chorismate + L-glutamine <=> anthranilate + L-glutamate + pyruvate  (cytosol)

53. R-0186 (0186)
   chorismate + L-glutamine <=> 4-amino-4-deoxychorismate + L-glutamate  (cytosol)

54. R-0994 (0994)
   4-amino-4-deoxychorismate <=> p-aminobenzoate + pyruvate  (cytosol)

55. R-0501 (0501)
   6-hydroxymethyl-dihydropterin-diphosphate + p-aminobenzoate => 7,8-dihydropteroate + diphosphate  (cytosol)

56. R-0503 (0503)
   7,8-dihydropteroate + ATP + L-glutamate => 7,8-dihydrofolate + phosphate + ADP  (cytosol)

57. R-0484 (0484)
   5,10-methylenetetrahydrofolate + dUMP <=> 7,8-dihydrofolate + dTMP  (cytosol)

58. R-0485 (0485)
   7,8-dihydrofolate + H+ + NADPH <=> tetrahydrofolate + NADP+  (cytosol)

59. R-0002 (0002)
   tetrahydrofolate + formaldehyde => H2O + 5,10-methylenetetrahydrofolate  (cytosol)

60. R-0014 (0014)
   5,10-methenyltetrahydrofolate + NADPH <=> 5,10-methylenetetrahydrofolate + NADP+  (cytosol)

61. R-0208 (0208)
   5,10-methylenetetrahydrofolate + H+ + NADPH <=> 5-methyltetrahydrofolate + NADP+  (cytosol)

62. R-0207 (0207)
   5-methyltetrahydrofolate + L-homocysteine <=> tetrahydrofolate + L-methionine  (cytosol)

63. R-0205 (0205)
   H2O + ATP + L-methionine => phosphate + (S)-adenosyl-L-methionine + diphosphate  (cytosol)

64. R-0276 (0276)
   (S)-adenosyl-L-methionine + phosphatidylethanolamine(dihexadecanoyl) <=> (S)-adenosyl-L-homocysteine + phosphatidyl-N-methylethanolamine(dihexadecanoyl)  (cytosol)

65. R-0200 (0200)
   H2O + (S)-adenosyl-L-homocysteine => adenosine + L-homocysteine  (cytosol)

66. R-0201 (0201)
   H2S + O-acetyl-L-homoserine <=> acetate + L-homocysteine  (cytosol)

67. R-0203 (0203)
   H2O + L-cystathionine <=> L-homocysteine + NH3 + pyruvate  (cytosol)

68. R-0055 (0055)
   CoA + NAD+ + pyruvate => acetyl-CoA + CO2 + H+ + NADH  (cytosol)

69. R-0023 (0023)
   (S)-malyl-CoA <=> acetyl-CoA + glyoxylate  (cytosol)

70. R-0106 (0106)
   phosphate + acetyl-CoA <=> CoA + acetylphosphate  (cytosol)

71. R-0107 (0107)
   acetate + ATP <=> acetylphosphate + ADP  (cytosol)

72. R-0119 (0119)
   H2O + 3-methyl-2-oxobutanoate + acetyl-CoA => CoA + (2S)-2-isopropylmalate  (cytosol)

73. R-0129 (0129)
   H2O + isopropylmaleate <=> (2S)-2-isopropylmalate  (cytosol)

74. R-0171 (0171)
   acetyl-CoA + ATP + H+ + HCO3- => phosphate + ADP + malonyl-CoA  (cytosol)

75. R-0170 (0170)
   malonyl-CoA => acetyl-CoA + CO2  (cytosol)

76. R-0206 (0206)
   acetyl-CoA + L-homoserine <=> CoA + O-acetyl-L-homoserine  (cytosol)

77. R-0339 (0339)
   [acyl-carrier-protein] + acetyl-CoA <=> CoA + acetyl-[acyl-carrier-protein]  (cytosol)

78. R-0340 (0340)
   acetyl-[acyl-carrier-protein] + malonyl-[acyl-carrier-protein] => [acyl-carrier-protein] + acetoacetyl-[acyl-carrier-protein] + CO2  (cytosol)

79. R-0322 (0322)
   [acyl-carrier-protein] + ATP + hexadecanoate => AMP + diphosphate + hexadecanoyl-[acyl-carrier-protein]  (cytosol)

80. R-0317 (0317)
   2-hexadecanoyl-sn-glycero-3-phosphoethanolamine + hexadecanoyl-[acyl-carrier-protein] => [acyl-carrier-protein] + phosphatidylethanolamine(dihexadecanoyl)  (cytosol)

81. R-0323 (0323)
   [acyl-carrier-protein] + 9-hexadecenoate + ATP => AMP + diphosphate + hexadec-9-enoyl-[acyl-carrier-protein]  (cytosol)

82. R-0318 (0318)
   2-hexadec-9-enoyl-sn-glycero-3-phosphoethanolamine + hexadec-9-enoyl-[acyl-carrier-protein] => [acyl-carrier-protein] + phosphatidylethanolamine(dihexadec-9-enoyl)  (cytosol)

83. R-0324 (0324)
   [acyl-carrier-protein] + ATP + octadecanoate => AMP + diphosphate + octadecanoyl-[acyl-carrier-protein]  (cytosol)

84. R-0319 (0319)
   2-octadecanoyl-sn-glycero-3-phosphoethanolamine + octadecanoyl-[acyl-carrier-protein] => [acyl-carrier-protein] + phosphatidylethanolamine(dioctadecanoyl)  (cytosol)

85. R-0325 (0325)
   [acyl-carrier-protein] + 9-octadecenoate + ATP => AMP + diphosphate + octadec-9-enoyl-[acyl-carrier-protein]  (cytosol)

86. R-0320 (0320)
   2-octadec-9-enoyl-sn-glycero-3-phosphoethanolamine + octadec-9-enoyl-[acyl-carrier-protein] => [acyl-carrier-protein] + phosphatidylethanolamine(dioctadec-9-enoyl)  (cytosol)

87. R-0338 (0338)
   [acyl-carrier-protein] + malonyl-CoA <=> CoA + malonyl-[acyl-carrier-protein]  (cytosol)

88. R-0341 (0341)
   butyryl-[acyl-carrier-protein] + malonyl-[acyl-carrier-protein] => [acyl-carrier-protein] + 3-oxohexanoyl-[acyl-carrier-protein] + CO2  (cytosol)

89. R-0353 (0353)
   3-oxohexanoyl-[acyl-carrier-protein] + H+ + NADPH <=> (3R)-3-hydroxyhexanoyl-[acyl-carrier-protein] + NADP+  (cytosol)

90. R-0368 (0368)
   (3R)-3-hydroxyhexanoyl-[acyl-carrier-protein] <=> H2O + trans-hex-2-enoyl-[acyl-carrier-protein]  (cytosol)

91. R-0379 (0379)
   H+ + NADPH + trans-hex-2-enoyl-[acyl-carrier-protein] => hexanoyl-[acyl-carrier-protein] + NADP+  (cytosol)

92. R-0342 (0342)
   hexanoyl-[acyl-carrier-protein] + malonyl-[acyl-carrier-protein] => [acyl-carrier-protein] + 3-oxooctanoyl-[acyl-carrier-protein] + CO2  (cytosol)

93. R-0354 (0354)
   3-oxooctanoyl-[acyl-carrier-protein] + H+ + NADPH <=> (3R)-3-hydroxyoctanoyl-[acyl-carrier-protein] + NADP+  (cytosol)

94. R-0369 (0369)
   (3R)-3-hydroxyoctanoyl-[acyl-carrier-protein] <=> H2O + trans-oct-2-enoyl-[acyl-carrier-protein]  (cytosol)

95. R-0380 (0380)
   H+ + NADPH + trans-oct-2-enoyl-[acyl-carrier-protein] => NADP+ + octanoyl-[acyl-carrier-protein]  (cytosol)

96. R-0343 (0343)
   malonyl-[acyl-carrier-protein] + octanoyl-[acyl-carrier-protein] => [acyl-carrier-protein] + 3-oxodecanoyl-[acyl-carrier-protein] + CO2  (cytosol)

97. R-0355 (0355)
   3-oxodecanoyl-[acyl-carrier-protein] + H+ + NADPH <=> (3R)-3-hydroxydecanoyl-[acyl-carrier-protein] + NADP+  (cytosol)

98. R-0365 (0365)
   (3R)-3-hydroxydecanoyl-[acyl-carrier-protein] <=> H2O + trans-dec-2-enoyl-[acyl-carrier-protein]  (cytosol)

99. R-0366 (0366)
   trans-dec-2-enoyl-[acyl-carrier-protein] <=> cis-dec-3-enoyl-[acyl-carrier-protein]  (cytosol)

100. R-0348 (0348)
   cis-dec-3-enoyl-[acyl-carrier-protein] + malonyl-[acyl-carrier-protein] => [acyl-carrier-protein] + 3-oxo-cis-dodec-5-enoyl-[acyl-carrier-protein] + CO2  (cytosol)

101. R-0361 (0361)
   3-oxo-cis-dodec-5-enoyl-[acyl-carrier-protein] + H+ + NADPH <=> (3R)-3-hydroxy-cis-dodec-5-enoyl-[acyl-carrier-protein] + NADP+  (cytosol)

102. R-0374 (0374)
   (3R)-3-hydroxy-cis-dodec-5-enoyl-[acyl-carrier-protein] <=> H2O + trans-3-cis-5-dodecenoyl-[acyl-carrier-protein]  (cytosol)

103. R-0386 (0386)
   H+ + NADPH + trans-3-cis-5-dodecenoyl-[acyl-carrier-protein] => cis-dodec-5-enoyl-[acyl-carrier-protein] + NADP+  (cytosol)

104. R-0349 (0349)
   cis-dodec-5-enoyl-[acyl-carrier-protein] + malonyl-[acyl-carrier-protein] => [acyl-carrier-protein] + 3-oxo-cis-tetradec-7-enoyl-[acyl-carrier-protein] + CO2  (cytosol)

105. R-0362 (0362)
   3-oxo-cis-tetradec-7-enoyl-[acyl-carrier-protein] + H+ + NADPH <=> (3R)-3-hydroxy-cis-tetradec-7-enoyl-[acyl-carrier-protein] + NADP+  (cytosol)

106. R-0375 (0375)
   (3R)-3-hydroxy-cis-tetradec-7-enoyl-[acyl-carrier-protein] <=> H2O + trans-3-cis-7-tetradecenoyl-[acyl-carrier-protein]  (cytosol)

107. R-0387 (0387)
   H+ + NADPH + trans-3-cis-7-tetradecenoyl-[acyl-carrier-protein] => cis-tetradec-7-enoyl-[acyl-carrier-protein] + NADP+  (cytosol)

108. R-0350 (0350)
   cis-tetradec-7-enoyl-[acyl-carrier-protein] + malonyl-[acyl-carrier-protein] => [acyl-carrier-protein] + 3-oxo-cis-hexadec-9-enoyl-[acyl-carrier-protein] + CO2  (cytosol)

109. R-0363 (0363)
   3-oxo-cis-hexadec-9-enoyl-[acyl-carrier-protein] + H+ + NADPH <=> (3R)-3-hydroxy-cis-hexadec-9-enoyl-[acyl-carrier-protein] + NADP+  (cytosol)

110. R-0376 (0376)
   (3R)-3-hydroxy-cis-hexadec-9-enoyl-[acyl-carrier-protein] <=> H2O + trans-3-cis-9-hexadecenoyl-[acyl-carrier-protein]  (cytosol)

111. R-0388 (0388)
   H+ + NADPH + trans-3-cis-9-hexadecenoyl-[acyl-carrier-protein] => hexadec-9-enoyl-[acyl-carrier-protein] + NADP+  (cytosol)

112. R-0335 (0335)
   1-hexadec-9-enoyl-sn-glycerol-3-phosphate + hexadec-9-enoyl-[acyl-carrier-protein] => [acyl-carrier-protein] + 1,2-dihexadec-9-enoyl-sn-glycerol-3-phosphate  (cytosol)

113. R-0273 (0273)
   1,2-dihexadec-9-enoyl-sn-glycerol-3-phosphate + CTP => CDP-1,2-dihexadec-9-enoyl-glycerol + diphosphate  (cytosol)

114. R-0285 (0285)
   CDP-1,2-dihexadec-9-enoyl-glycerol + L-serine <=> CMP + phosphatidyl-L-serine(dihexadec-9-enoyl)  (cytosol)

115. R-0281 (0281)
   phosphatidyl-L-serine(dihexadec-9-enoyl) => CO2 + phosphatidylethanolamine(dihexadec-9-enoyl)  (cytosol)

116. R-0277 (0277)
   (S)-adenosyl-L-methionine + phosphatidylethanolamine(dihexadec-9-enoyl) <=> (S)-adenosyl-L-homocysteine + phosphatidyl-N-methylethanolamine(dihexadec-9-enoyl)  (cytosol)

117. R-0279 (0279)
   (S)-adenosyl-L-methionine + phosphatidylethanolamine(dioctadec-9-enoyl) <=> (S)-adenosyl-L-homocysteine + phosphatidyl-N-methylethanolamine(dioctadec-9-enoyl)  (cytosol)

118. R-0598 (0598)
   2 (S)-adenosyl-L-methionine + precorrin-6B <=> 2 (S)-adenosyl-L-homocysteine + CO2 + precorrin-8x  (cytosol)

119. R-0599 (0599)
   (S)-adenosyl-L-methionine + precorrin-4 <=> (S)-adenosyl-L-homocysteine + precorrin-5  (cytosol)

120. R-0609 (0609)
   (S)-adenosyl-L-methionine + precorrin-3B <=> (S)-adenosyl-L-homocysteine + precorrin-4  (cytosol)

121. R-0610 (0610)
   (S)-adenosyl-L-methionine + precorrin-2 <=> (S)-adenosyl-L-homocysteine + precorrin-3A  (cytosol)

122. R-0740 (0740)
   (S)-adenosyl-L-methionine + uroporphyrinogen-III <=> (S)-adenosyl-L-homocysteine + precorrin-1  (cytosol)

123. R-0763 (0763)
   H2O + (S)-adenosyl-L-methionine + precorrin-5 <=> (S)-adenosyl-L-homocysteine + acetate + precorrin-6A  (cytosol)

124. R-0278 (0278)
   (S)-adenosyl-L-methionine + phosphatidylethanolamine(dioctadecanoyl) <=> phosphatidyl-N-methylethanolamine(dioctadecanoyl) + (S)-adenosyl-L-homocysteine  (cytosol)

125. R-0101 (0101)
   CoA + acetate + ATP => acetyl-CoA + AMP + diphosphate  (cytosol)

126. R-0406 (0406)
   acetyl-CoA + L-serine <=> CoA + O-acetyl-L-serine  (cytosol)

127. R-0405 (0405)
   H2S + O-acetyl-L-serine <=> acetate + L-cysteine  (cytosol)

128. R-0202 (0202)
   L-cysteine + O-succinyl-L-homoserine => L-cystathionine + succinate  (cytosol)

129. R-0089 (0089)
   CoA + ATP + succinate <=> phosphate + ADP + succinyl-CoA  (cytosol)

130. R-0197 (0197)
   L-homoserine + succinyl-CoA <=> CoA + O-succinyl-L-homoserine  (cytosol)

131. R-0210 (0210)
   H2O + succinyl-CoA + tetrahydrodipicolinate <=> CoA + N-succinyl-2-amino-6-ketopimelate  (cytosol)

132. R-0965 (0965)
   L-glutamate + N-succinyl-2-amino-6-ketopimelate <=> 2-oxoglutarate + N-succinyl-L,L-2,6-diaminopimelate  (cytosol)

133. R-0218 (0218)
   2-oxoglutarate + N2-succinyl-L-ornithine <=> L-glutamate + N2-succinyl-L-glutamate-5-semialdehyde  (cytosol)

134. R-0264 (0264)
   3-phospho-hydroxypyruvate + L-glutamate <=> 2-oxoglutarate + 3-phospho-L-serine  (cytosol)

135. R-0267 (0267)
   2-hydroxyglutarate + NAD+ <=> 2-oxoglutarate + H+ + NADH  (cytosol)

136. R-0393 (0393)
   2-oxoglutarate + L-aspartate <=> L-glutamate + oxaloacetate  (cytosol)

137. R-0392 (0392)
   L-glutamate <=> D-glutamate  (cytosol)

138. R-0526 (0526)
   D-glutamate + pyruvate <=> 2-oxoglutarate + D-alanine  (cytosol)

139. R-0402 (0402)
   2-oxoglutarate + H+ + NADPH + NH3 <=> H2O + L-glutamate + NADP+  (cytosol)

140. R-0397 (0397)
   ATP + L-glutamate + NH3 => phosphate + ADP + L-glutamine  (cytosol)

141. R-0223 (0223)
   L-glutamine + phosphoribulosylformimino-AICAR-phosphate => aminoimidazole-carboxamide-ribonucleotide + D-erythro-imidazole-glycerol-phosphate + L-glutamate  (cytosol)

142. R-0221 (0221)
   D-erythro-imidazole-glycerol-phosphate => H2O + imidazol-acetol-phosphate  (cytosol)

143. R-0398 (0398)
   ATP + L-cysteine + L-glutamate <=> phosphate + ADP + gamma-L-glutamyl-L-cysteine  (cytosol)

144. R-0399 (0399)
   ATP + gamma-L-glutamyl-L-cysteine + glycine <=> phosphate + ADP + glutathione  (cytosol)

145. R-0102 (0102)
   H2O + S-lactoylglutathione <=> D-lactate + glutathione  (cytosol)

146. R-0817 (0817)
   D-lactate + NAD+ <=> H+ + NADH + pyruvate  (cytosol)

147. R-0077 (0077)
   D-glyceraldehyde-3-phosphate + pyruvate => 1-deoxy-D-xylulose-5-phosphate + CO2  (cytosol)

148. R-0507 (0507)
   1-deoxy-D-xylulose-5-phosphate + H+ + NADPH <=> 2-C-methyl-D-erythritol-4-phosphate + NADP+  (cytosol)

149. R-0508 (0508)
   2-C-methyl-D-erythritol-4-phosphate + CTP <=> 4-(cytidine-5'-diphospho)-2-C-methyl-D-erythritol + diphosphate  (cytosol)

150. R-0510 (0510)
   4-(cytidine-5'-diphospho)-2-C-methyl-D-erythritol + ATP => 2-phospho-4-(cytidine-5'-diphospho)-2-C-methyl-D-erythritol + ADP  (cytosol)

151. R-0509 (0509)
   2-phospho-4-(cytidine-5'-diphospho)-2-C-methyl-D-erythritol <=> 2-C-methyl-D-erythritol-2,4-cyclodiphosphate + CMP  (cytosol)

152. R-0511 (0511)
   2-C-methyl-D-erythritol-2,4-cyclodiphosphate + 2 H+ + 2 reduced-ferredoxin => 2 oxidized-ferredoxin + H2O + 1-hydroxy-2-methyl-2-(E)-butenyl-4-diphosphate  (cytosol)

153. R-0512 (0512)
   1-hydroxy-2-methyl-2-(E)-butenyl-4-diphosphate + H+ + NADPH => H2O + dimethylallyl-diphosphate + NADP+  (cytosol)

154. R-0514 (0514)
   dimethylallyl-diphosphate + isopentenyl-diphosphate => diphosphate + geranyl-diphosphate  (cytosol)

155. R-0515 (0515)
   geranyl-diphosphate + isopentenyl-diphosphate => all-trans-farnesyl-diphosphate + diphosphate  (cytosol)

156. R-0516 (0516)
   all-trans-farnesyl-diphosphate + isopentenyl-diphosphate => all-trans-geranyl-geranyl-diphosphate + diphosphate  (cytosol)

157. R-0517 (0517)
   2 all-trans-geranyl-geranyl-diphosphate => diphosphate + prephytoene-diphosphate  (cytosol)

158. R-0518 (0518)
   prephytoene-diphosphate => diphosphate + phytoene  (cytosol)

159. R-0519 (0519)
   O2 + phytoene + reduced-electron-acceptor => oxidized-electron-acceptor + 2 H2O + phytofluene  (cytosol)

160. R-0558 (0558)
   oxidized-electron-acceptor + H2O + isoquinoline <=> isoquinolin-1(2H)-one + reduced-electron-acceptor  (cytosol)

161. R-0520 (0520)
   O2 + phytofluene + reduced-electron-acceptor => oxidized-electron-acceptor + 2 H2O + zeta-carotene  (cytosol)

162. R-0559 (0559)
   reduced-electron-acceptor + S(n)2- <=> oxidized-electron-acceptor + H2S + S(n-1)2-  (cytosol)

163. R-0407 (0407)
   H2O + D-cysteine <=> H2S + NH3 + pyruvate  (cytosol)

164. R-0665 (0665)
   HSO3- + 4 H+ + 3 NADPH <=> 3 H2O + H2S + 3 NADP+  (cytosol)

165. R-0995 (0995)
   H2S + unsulfurated-sulfur-acceptor => sulfurated-sulfur-donor  (cytosol)

166. R-0810 (0810)
   2 (S)-adenosyl-L-methionine + dethiobiotin + sulfurated-sulfur-donor => 2 5'-deoxyadenosine + biotin + 2 L-methionine + unsulfurated-sulfur-acceptor  (cytosol)

167. R-0624 (0624)
   (S)-adenosyl-L-methionine + 5-aminoimidazole-ribonucleotide <=> 5'-deoxyadenosine + hydroxymethylpyrimidine-phosphate + L-methionine  (cytosol)

168. R-0833 (0833)
   ATP + hydroxymethylpyrimidine <=> ADP + hydroxymethylpyrimidine-phosphate  (cytosol)

169. R-0834 (0834)
   ATP + hydroxymethylpyrimidine-phosphate <=> 4-amino-5-hydroxymethyl-2-methylpyrimidine-pyrophosphate + ADP  (cytosol)

170. R-0573 (0573)
   4-amino-5-hydroxymethyl-2-methylpyrimidine-pyrophosphate + 4-methyl-5-(b-hydroxyethyl)thiazole-phosphate => diphosphate + thiamine-phosphate  (cytosol)

171. R-0729 (0729)
   ATP + thiamine-phosphate => ADP + thiamine-diphosphate  (cytosol)

172. biomass synthesis (BiomassSynthesis)
   0.61021 L-rhamnose + 0.0002196 CoA + 0.0002196 FMN + 8.184e-05 tetrahydrofolate + 0.2774 L-glutaminyl-tRNA(Gln) + 0.00407 Na+ + 0.00407 phosphate + 0.00407 SO42- + 0.34671 (1,4-beta-D-glucosyl)(n+1) + 0.00022968 (2S)-methylsuccinyl-CoA + 6.864e-05 (R)-3-hydroxybutanoyl-CoA + 0.0002196 (S)-adenosyl-L-methionine + 0.0023707 (S)-malate + 0.00019536 (S)-methylmalonyl-CoA + 0.00069432 2-oxoglutarate + 0.0012118 2-phospho-D-glycerate + 0.0006204 6-phospho-D-gluconate + 0.014441 acetyl-CoA + 0.0018005 ADP + 0.00078936 AMP + 0.046903 ATP + 0.0002196 biotin + 0.0002196 chorismate + 0.0012461 citrate + 0.0002196 coenzyme-B12 + 0.086994 CTP + 0.015288 dATP + 0.033249 dCTP + 0.0031733 D-glucose-6-phosphate + 0.033249 dGTP + 0.0001 diphosphoundecaprenyl-[GlcNAc-MurNAc-pentapeptide](n+1) + 6.036e-05 di-trans,poly-cis-undecaprenyl-diphosphate + 0.015288 dTTP + 0.0002196 FAD + 0.00737 Fe2+ + 0.0018823 fumarate + 0.0002196 glutathione + 0.013651 glycine + 1.1725 glycyl-tRNA(Gly) + 0.010755 glyoxylate + 0.086994 GTP + 0.0002196 heme-d + 0.0002196 heme-o + 0.18447 K+ + 0.0001 KDO2-(lauroyl)-lipid-IVA + 0.0063862 L-alanine + 1.1034 L-alanyl-tRNA(Ala) + 0.24101 L-arginyl-tRNA(Arg) + 0.24971 L-asparaginyl-tRNA(Asn) + 0.24779 L-aspartyl-tRNA(Asp) + 0.00097594 L-cysteinyl-tRNA(Cys) + 0.050501 L-glutamate + 0.014377 L-glutamine + 0.27528 L-glutamyl-tRNA(Glu) + 0.067763 L-histidyl-tRNA(His) + 0.00078672 L-isoleucine + 0.20857 L-isoleucyl-tRNA(Ile) + 0.00078672 L-leucine + 0.39695 L-leucyl-tRNA(Leu) + 0.25754 L-lysyl-tRNA(Lys) + 0.056309 L-methionyl-tRNA(Met) + 0.13596 L-phenylalanyl-tRNA(Phe) + 0.001481 L-proline + 0.31084 L-prolyl-tRNA(Pro) + 0.0011906 L-serine + 0.3101 L-seryl-tRNA(Ser) + 0.0030466 L-threonine + 0.30765 L-threonyl-tRNA(Thr) + 0.00060401 L-tryptophyl-tRNA(Trp) + 0.075485 L-tyrosyl-tRNA(Tyr) + 0.42003 L-valyl-tRNA(Val) + 0.00825 Mg2+ + 0.0033 molybdate + 0.0002196 molybdopterin-guanine-dinucleotide + 0.033189 N-acetyl-D-glucosamine + 0.0027535 NAD+ + 0.0016711 NADH + 0.00093984 NADP+ + 0.0015022 NADPH + 0.01232 NH3 + 0.002274 phosphatidylethanolamine(dihexadec-9-enoyl) + 0.0022561 phosphatidylethanolamine(dihexadecanoyl) + 0.035412 phosphatidylethanolamine(dioctadec-9-enoyl) + 0.0021774 phosphatidylethanolamine(dioctadecanoyl) + 0.0010032 phosphatidylglycerol(dihexadec-9-enoyl) + 0.00099536 phosphatidylglycerol(dihexadecanoyl) + 0.015623 phosphatidylglycerol(dioctadec-9-enoyl) + 0.00096064 phosphatidylglycerol(dioctadecanoyl) + 6.6898e-05 phosphatidyl-L-serine(dihexadec-9-enoyl) + 6.6355e-05 phosphatidyl-L-serine(dihexadecanoyl) + 0.0010415 phosphatidyl-L-serine(dioctadec-9-enoyl) + 6.4038e-05 phosphatidyl-L-serine(dioctadecanoyl) + 0.00062568 phosphoenolpyruvate + 0.27738 poly-beta-hydroxybutyrate(n) + 2.64e-05 propionyl-CoA + 0.045376 putrescine + 0.0002196 pyridoxal-5'-phosphate + 0.00059928 pyruvate + 0.0002196 siroheme + 0.0003864 spirilloxanthin + 0.0018559 succinate + 0.00011616 succinyl-CoA + 0.00033 tetrahydromethanopterin + 0.0002196 thiamine-diphosphate + 0.035522 trehalose + 0.0002196 ubiquinol-8 + 0.040008 UTP + 53.7 GAM + 0.00495 Ca2+ + 0.0033 Cu2+ + 0.0033 Mn2+ + 0.00495 Cl- + 0.0033 Zn2+ =>  (cytosol)

173. R-0997 (0997)
   molybdopterin-synthase + sulfurated-sulfur-donor => sulfurated-molybdopterin-synthase + unsulfurated-sulfur-acceptor  (cytosol)

174. R-0619 (0619)
   precursor-Z + 2 sulfurated-molybdopterin-synthase => molybdopterin + 2 molybdopterin-synthase  (cytosol)

175. R-0878 (0878)
   ATP + molybdopterin => diphosphate + molybdopterin-AMP  (cytosol)

176. R-0701 (0701)
   H+ + molybdate + molybdopterin-AMP => H2O + AMP + molybdenum-cofactor  (cytosol)

177. R-0597 (0597)
   GTP + 4 H+ + molybdenum-cofactor <=> diphosphate + molybdopterin-guanine-dinucleotide  (cytosol)

178. R-0080 (0080)
   2-dehydro-3-deoxy-D-gluconate-6-phosphate <=> D-glyceraldehyde-3-phosphate + pyruvate  (cytosol)

179. R-0074 (0074)
   D-glyceraldehyde-3-phosphate + sedoheptulose-7-phosphate <=> D-ribose-5-phosphate + D-xylulose-5-phosphate  (cytosol)

180. R-0070 (0070)
   D-ribose-5-phosphate <=> D-ribulose-5-phosphate  (cytosol)

181. R-0568 (0568)
   D-arabinose-5-phosphate <=> D-ribulose-5-phosphate  (cytosol)

182. R-0595 (0595)
   ATP + D-ribulose-5-phosphate <=> ADP + D-ribulose-1,5-bisphosphate  (cytosol)

183. R-0783 (0783)
   D-ribulose-5-phosphate => formate + L-3,4-dihydroxybutan-2-one-4-phosphate  (cytosol)

184. R-0730 (0730)
   5-amino-6-ribitylamino-2,4(1H,3H)-pyrimidinedione + L-3,4-dihydroxybutan-2-one-4-phosphate => 2 H2O + phosphate + 6,7-dimethyl-8-(1-D-ribityl)lumazine  (cytosol)

185. R-0731 (0731)
   2 6,7-dimethyl-8-(1-D-ribityl)lumazine => 5-amino-6-ribitylamino-2,4(1H,3H)-pyrimidinedione + riboflavin  (cytosol)

186. R-0939 (0939)
   ATP + riboflavin => FMN + ADP  (cytosol)

187. R-0608 (0608)
   FMNH2 + NADP+ <=> FMN + H+ + NADPH  (cytosol)

188. R-0940 (0940)
   FMN + ATP => diphosphate + FAD  (cytosol)

189. R-0011 (0011)
   formate + NAD+ <=> CO2 + H+ + NADH  (cytosol)

190. R-0012 (0012)
   tetrahydrofolate + ATP + formate <=> phosphate + 10-formyltetrahydrofolate + ADP  (cytosol)

191. R-0013 (0013)
   10-formyltetrahydrofolate + H+ <=> H2O + 5,10-methenyltetrahydrofolate  (cytosol)

192. R-0209 (0209)
   10-formyltetrahydrofolate + L-methionyl-tRNA(fMet) <=> tetrahydrofolate + N-formylmethionyl-tRNA(fMet)  (cytosol)

193. R-0245 (0245)
   tetrahydrofolate + H-protein-S-(aminomethyldihydrolipoyl)lysine => 5,10-methylenetetrahydrofolate + H-Gcv-protein-(dihydrolipoyl)lysine + NH3  (cytosol)

194. R-0627 (0627)
   H2O + 3-methyl-2-oxobutanoate + 5,10-methylenetetrahydrofolate <=> tetrahydrofolate + 2-dehydropantoate  (cytosol)

195. R-0662 (0662)
   2-dehydropantoate + H+ + NADPH => L-pantoate + NADP+  (cytosol)

196. R-0930 (0930)
   ATP + b-alanine + L-pantoate => (R)-pantothenate + AMP + diphosphate  (cytosol)

197. R-0674 (0674)
   (R)-pantothenate + ATP => (D)-4'-phosphopantothenate + ADP  (cytosol)

198. R-0807 (0807)
   (D)-4'-phosphopantothenate + CTP + L-cysteine => (R)-4'-phosphopantothenoyl-L-cysteine + CMP + diphosphate  (cytosol)

199. R-0806 (0806)
   (R)-4'-phosphopantothenoyl-L-cysteine => 4'-phosphopantetheine + CO2  (cytosol)

200. R-0839 (0839)
   4'-phosphopantetheine + ATP <=> dephospho-CoA + diphosphate  (cytosol)

201. R-0556 (0556)
   ATP + dephospho-CoA => 2'-(5-triphosphoribosyl)-3'-dephospho-CoA + adenine  (cytosol)

202. R-0557 (0557)
   2'-(5-triphosphoribosyl)-3'-dephospho-CoA + malonate-decarboxylase-apo-[acyl-carrier-protein] => diphosphate + malonate-decarboxylase-holo-[acyl-carrier-protein]  (cytosol)

203. R-0198 (0198)
   phosphate + (S)-methyl-5'-thioadenosine <=> (S)-methyl-5-thio-alpha-D-ribose-1-phosphate + adenine  (cytosol)

204. R-0981 (0981)
   (S)-methyl-5-thio-alpha-D-ribose-1-phosphate => (S)-methyl-5-thio-D-ribulose-1-phosphate  (cytosol)

205. R-0570 (0570)
   5-phosphoribosyl-1-pyrophosphate + adenine => AMP + diphosphate  (cytosol)

206. R-0776 (0776)
   H2O + adenine => hypoxanthine + NH3  (cytosol)

207. R-0442 (0442)
   5-phosphoribosyl-1-pyrophosphate + hypoxanthine => diphosphate + IMP  (cytosol)

208. R-0431 (0431)
   GTP + IMP + L-aspartate => phosphate + adenylo-succinate + GDP  (cytosol)

209. R-0438 (0438)
   adenylo-succinate <=> AMP + fumarate  (cytosol)

210. R-0437 (0437)
   L-arginino-succinate <=> fumarate + L-arginine  (cytosol)

211. R-0242 (0242)
   glycine + L-arginine => guanidinoacetate + L-ornithine  (cytosol)

212. R-0413 (0413)
   L-ornithine => L-proline + NH3  (cytosol)

213. R-0411 (0411)
   FAD + L-proline => (S)-1-pyrroline-5-carboxylate + FADH2  (cytosol)

214. R-0410 (0410)
   (S)-1-pyrroline-5-carboxylate + H+ + NADPH => L-proline + NADP+  (cytosol)

215. R-0412 (0412)
   2 H2O + (S)-1-pyrroline-5-carboxylate + NAD+ => H+ + L-glutamate + NADH  (cytosol)

216. R-0401 (0401)
   H2O + 5-phosphoribosyl-1-pyrophosphate + L-glutamine <=> 5-phospho-beta-D-ribosylamine + diphosphate + L-glutamate  (cytosol)

217. R-0449 (0449)
   5-phospho-beta-D-ribosylamine + ATP + glycine <=> phosphate + 5-phospho-ribosyl-glycineamide + ADP  (cytosol)

218. R-0450 (0450)
   10-formyltetrahydrofolate + 5-phospho-ribosyl-glycineamide <=> tetrahydrofolate + 5'-phosphoribosyl-N-formylglycineamide  (cytosol)

219. R-0451 (0451)
   H2O + 5'-phosphoribosyl-N-formylglycineamide + ATP + L-glutamine => phosphate + 5-phosphoribosyl-N-formylglycineamidine + ADP + L-glutamate  (cytosol)

220. R-0452 (0452)
   5-phosphoribosyl-N-formylglycineamidine + ATP => phosphate + 5-aminoimidazole-ribonucleotide + ADP  (cytosol)

221. R-0453 (0453)
   5-aminoimidazole-ribonucleotide + CO2 <=> 4-carboxyaminoimidazole-ribonucleotide  (cytosol)

222. R-0454 (0454)
   4-carboxyaminoimidazole-ribonucleotide + ATP + L-aspartate <=> phosphate + 5'-phosphoribosyl-4-(N-succinocarboxamide)-5-aminoimidazole + ADP  (cytosol)

223. R-0439 (0439)
   5'-phosphoribosyl-4-(N-succinocarboxamide)-5-aminoimidazole <=> aminoimidazole-carboxamide-ribonucleotide + fumarate  (cytosol)

224. R-0455 (0455)
   10-formyltetrahydrofolate + aminoimidazole-carboxamide-ribonucleotide <=> tetrahydrofolate + phosphoribosyl-formamido-carboxamide  (cytosol)

225. R-0456 (0456)
   phosphoribosyl-formamido-carboxamide <=> H2O + IMP  (cytosol)

226. R-0457 (0457)
   H2O + IMP + NAD+ <=> H+ + NADH + XMP  (cytosol)

227. R-0394 (0394)
   H2O + ATP + L-glutamine + XMP => AMP + diphosphate + GMP + L-glutamate  (cytosol)

228. R-0458 (0458)
   ATP + GMP <=> ADP + GDP  (cytosol)

229. R-0492 (0492)
   H2O + GMP <=> phosphate + guanosine  (cytosol)

230. R-0587 (0587)
   adenosylcobinamide-GDP + a-ribazole <=> coenzyme-B12 + GMP  (cytosol)

231. R-0404 (0404)
   H2O + 2 ATP + H+ + HCO3- + L-glutamine <=> phosphate + 2 ADP + carbamoyl-phosphate + L-glutamate  (cytosol)

232. R-0502 (0502)
   ATP + L-glutamate + methylene-tetrahydropteroyl-[gamma-Glu](n) => phosphate + ADP + methylene-tetrahydropteroyl-[gamma-Glu](n+1)  (cytosol)

233. R-0504 (0504)
   10-formyl-tetrahydropteroyl-[gamma-Glu](n) + ATP + L-glutamate => phosphate + 10-formyl-tetrahydropteroyl-[gamma-Glu](n+1) + ADP  (cytosol)

234. R-0505 (0505)
   ATP + L-glutamate + tetrahydropteroyl-[gamma-Glu](n) => phosphate + ADP + tetrahydropteroyl-[gamma-Glu](n+1)  (cytosol)

235. R-0524 (0524)
   L-glutamate + phenylpyruvate <=> 2-oxoglutarate + L-phenylalanine  (cytosol)

236. R-0403 (0403)
   2-oxoglutarate + H+ + L-glutamine + NADPH => 2 L-glutamate + NADP+  (cytosol)

237. R-0525 (0525)
   4-hydroxyphenylpyruvate + L-glutamate <=> 2-oxoglutarate + L-tyrosine  (cytosol)

238. R-0544 (0544)
   ATP + L-glutamate => ADP + L-glutamate-5-phosphate  (cytosol)

239. R-0545 (0545)
   H+ + L-glutamate-5-phosphate + NADPH <=> phosphate + L-glutamate-gamma-semialdehyde + NADP+  (cytosol)

240. R-0546 (0546)
   L-glutamate-gamma-semialdehyde <=> H2O + (S)-1-pyrroline-5-carboxylate  (cytosol)

241. R-0547 (0547)
   acetyl-CoA + L-glutamate <=> CoA + N-acetyl-L-glutamate  (cytosol)

242. R-0548 (0548)
   ATP + N-acetyl-L-glutamate <=> ADP + N-acetylglutamyl-phosphate  (cytosol)

243. R-0549 (0549)
   H+ + N-acetylglutamyl-phosphate + NADPH <=> phosphate + N-acetyl-L-glutamate-5-semialdehyde + NADP+  (cytosol)

244. R-0551 (0551)
   L-glutamate + N-acetyl-L-ornithine => L-ornithine + N-acetyl-L-glutamate  (cytosol)

245. R-0414 (0414)
   H2O + L-arginine <=> L-ornithine + Urea CH4N2O  (cytosol)

246. R-0415 (0415)
   carbamoyl-phosphate + L-ornithine <=> phosphate + L-citrulline  (cytosol)

247. R-0433 (0433)
   ATP + L-aspartate + L-citrulline => AMP + diphosphate + L-arginino-succinate  (cytosol)

248. R-0596 (0596)
   L-ornithine => CO2 + putrescine  (cytosol)

249. R-0199 (0199)
   (S)-adenosylmethioninamine + putrescine <=> (S)-methyl-5'-thioadenosine + spermidine  (cytosol)

250. R-0633 (0633)
   putrescine + spermidine => 1,3-diaminopropane + sym-homospermidine  (cytosol)

251. R-0683 (0683)
   acetyl-CoA + spermidine <=> CoA + N-acetylspermidine  (cytosol)

252. R-0634 (0634)
   2 putrescine => NH3 + sym-homospermidine  (cytosol)

253. R-0805 (0805)
   H2O + agmatine <=> putrescine + Urea CH4N2O  (cytosol)

254. R-0603 (0603)
   H2O + Urea CH4N2O <=> CO2 + 2 NH3  (cytosol)

255. R-0795 (0795)
   H2O + ATP + CO2 + Urea CH4N2O => phosphate + ADP + urea-1-carboxylate  (cytosol)

256. R-0796 (0796)
   H2O + urea-1-carboxylate => 2 CO2 + 2 NH3  (cytosol)

257. R-0601 (0601)
   2 H2O + 2 ATP + hydrogenobyrinate + 2 L-glutamine <=> 2 phosphate + 2 ADP + 4 H+ + hydrogenobyrinate-a,c-diamide + 2 L-glutamate  (cytosol)

258. R-0851 (0851)
   4 H2O + adenosyl-cobyrinate-a,c-diamide + 4 ATP + 4 L-glutamine <=> 4 phosphate + adenosyl-cobyrate + 4 ADP + 4 L-glutamate  (cytosol)

259. R-0852 (0852)
   (R)-1-amino-2-propanol-O-2-phosphate + adenosyl-cobyrate + ATP => phosphate + adenosyl-cobinamide-phosphate + ADP  (cytosol)

260. R-0613 (0613)
   adenosyl-cobinamide-phosphate + GTP <=> adenosylcobinamide-GDP + diphosphate  (cytosol)

261. R-0588 (0588)
   adenosylcobinamide-GDP + a-ribazole-5'-P => adenosylcobalamin-5'-phosphate + GMP  (cytosol)

262. R-0945 (0945)
   H2O + adenosylcobalamin-5'-phosphate => phosphate + coenzyme-B12  (cytosol)

263. R-0614 (0614)
   adenosylcobinamide + ATP <=> adenosyl-cobinamide-phosphate + ADP  (cytosol)